Progesterone and cortisol biosynthetic pathway from cholesterol (Human).
Organism: Homo sapiens
Type: Gene Ontology causal activity model

Activities:
1. cholesterol monooxygenase (side-chain-cleaving) activity, enabled by CYP11A1 [PMID 21636783]
   cholesterol => pregnenolone [PMID 21636783]
   part of: steroid hormone biosynthetic process [PMID 21636783]

2. 3-beta-hydroxy-Delta5-steroid dehydrogenase (NAD+) activity, enabled by HSD3B1 [PMID 1401999]
   pregnenolone => pregn-5-ene-3,20-dione [PMID 1401999]
   part of: progesterone biosynthetic process [PMID 1401999]

3. steroid Delta-isomerase activity, enabled by HSD3B1 [PMID 1401999]
   pregn-5-ene-3,20-dione => progesterone [PMID 1401999]
   part of: progesterone biosynthetic process [PMID 1401999]

4. steroid 17-alpha-monooxygenase activity, enabled by CYP17A1 [PMID 9452426]
   progesterone => 17alpha-hydroxyprogesterone [PMID 9452426]
   part of: cortisol biosynthetic process [PMID 9452426]

5. 17-hydroxyprogesterone 21-hydroxylase activity, enabled by CYP21A2 [PMID 25855791]
   17alpha-hydroxyprogesterone => 11-deoxycortisol [PMID 25855791]
   part of: cortisol biosynthetic process [PMID 25855791]

6. steroid 11-beta-monooxygenase activity, enabled by CYP11B1 [PMID 18215163]
   11-deoxycortisol => cortisol [PMID 18215163]
   occurs in: mitochondrial inner membrane [GO_REF:0000024]
   part of: cortisol biosynthetic process [PMID 18215163]

Gene products: CYP11A1, CYP11B1, CYP17A1, CYP21A2, HSD3B1